A lipid-related gene of Rattus norvegicus (LIPID MAPS Proteome Database).

KEGG pathways: Ceramide biosynthesis; Metabolic pathways; Sphingolipid metabolism; Sphingosine biosynthesis
Reactome pathways: Metabolism; Metabolism of lipids and lipoproteins; Sphingolipid de novo biosynthesis; Sphingolipid metabolism
GO function: DNA binding (IEA)
GO component: integral component of membrane (IEA); nucleus (IEA)
Domains: Homeobox domain; Homeodomain-like; Longevity assurance, LAG1/LAC1; TRAM/LAG1/CLN8 homology domain

Name of this entry: Cers5, ceramide synthase 5 (Rattus norvegicus).